Candidate Homo sapiens genes, from OCR of the figure and alias matching: FSHR, GSK3B, CASP3

Caption: Mechanistic regulatory network of FSH to cervical cancer, mediated through the PKA-NF-κB pathway.Note: After PKA activates FSH, GSK-3β activity is downregulated, which induces the inactivation of the NF-κB pathway to decrease the cell cycle and activate cell apoptosis.Abbreviations: FSH, follicle-stimulating hormone; PKA, protein kinase A; GSK-3β, glycogen synthase kinase 3 beta; NF-κB, nuclear factor-kappa B; CASP3, Caspase 3.
Paper: Follicle-stimulating hormone inhibits cervical cancer via NF-κB pathway. Xi Shi, et al. Onco Targets Ther. 2018;11:8107-8115. PMC6241696, Figure 4
Pathway figure: Regulatory network of FSH to cervical cancer
